Reaction: diphosphate (MNXM11) + AMP (MNXM728294) + 2 perillyl-coenzyme A (MNXM736862) + H2O (WATER) = 9 H(+) (MNXM1) + 2 perillate (MNXM2414) + ATP (MNXM3) + 2 CoA (MNXM727276)
Mass and charge balanced.
Compounds:
- diphosphate (MNXM11; chebi:33019), HO7P2, charge -3, SMILES [H]OP(=O)([O-])OP(=O)([O-])[O-]
- AMP (MNXM728294; chebi:456215), C10H12N5O7P, charge -2, SMILES NC1=NC=NC2=C1N=CN2[C@@H]1O[C@H](COP(=O)([O-])[O-])[C@@H](O)[C@H]1O
- perillyl-coenzyme A (MNXM736862; chebi:37002), C31H48N7O17P3S, charge 0, SMILES C=C(C)C1CC=C(C(=O)SCCNC(=O)CCNC(=O)[C@H](O)C(C)(C)COP(=O)(O)OP(=O)(O)OC[C@H]2O[C@@H](N3C=NC4=C3N=CN=C4N)[C@H](O)[C@@H]2OP(=O)(O)O)CC1
- H2O (WATER; mnx:WATER), H2O, charge 0, SMILES [H]O[H]
- H(+) (MNXM1; mnx:PROTON), H, charge 1, SMILES [H+]
- perillate (MNXM2414; chebi:62641), C10H13O2, charge -1, SMILES C=C(C)C1CC=C(C(=O)[O-])CC1
- ATP (MNXM3; chebi:30616), C10H12N5O13P3, charge -4, SMILES NC1=NC=NC2=C1N=CN2[C@@H]1O[C@H](COP(=O)([O-])OP(=O)([O-])OP(=O)([O-])[O-])[C@@H](O)[C@H]1O
- CoA (MNXM727276; chebi:57287), C21H32N7O16P3S, charge -4, SMILES CC(C)(COP(=O)([O-])OP(=O)([O-])OC[C@H]1O[C@@H](N2C=NC3=C2N=CN=C3N)[C@H](O)[C@@H]1OP(=O)([O-])[O-])[C@@H](O)C(=O)NCCC(=O)NCCS

The same reaction in each source database:
- ModelSEED: ATP + 2 CoA + 2 Perillic acid = H2O + PPi + AMP + 2 Perillyl-CoA

Names: R_perillic_acid_CoA_ligase__AMP_forming_; R_R06368_c; R_perillic_acid_CoA_ligase_AMP_forming_

Source identifiers: ModelSEED rxn31509
MetaNetX MNXR179852
